varespladib
Agkistrodon contortrix, Comparative Toxicogenomics Database, MeSH C117948

Effects on cell and tissue processes:
- varespladib results in decreased phospholipase A2 activity (PMID 27571102)
